Receptor: IL3RA+CSF2RB
Organism: Homo sapiens

Ligands in cell-cell communication lists:
IL3 (Interleukin-3): listed by CellChatDB v2, ICELLNET v2; IL4 signalling; secreted signaling; KEGG: hsa04060; Cytokine: type 1; PMID 1833064